Four and a half LIM domains protein 1 (FHL1, UniProt Q13642)

Organism: Homo sapiens

Reactions it takes part in:
Four and a half LIM domains protein 1 => Proteasome

Function:
May have an involvement in muscle development or hypertrophy.